Reaction: an L-arginyl-[tRNAArg] + an N-terminal 3-sulfino-L-alanyl-[protein] = an N-terminal L-arginiyl-3-sulfino-L-alanyl-[protein] + a tRNAArg
Not balanced or not checked.
Compounds:
- an L-arginyl-[tRNAArg] (MNXM162827; metacycM:Charged-ARG-tRNAs), C34H48N15O22P3*, charge -1, SMILES [*]OP(=O)([O-])OC[C@H]1O[C@@H](N2C=CC(N)=NC2=O)[C@H](O)[C@@H]1OP(=O)([O-])OC[C@H]1O[C@@H](N2C=CC(N)=NC2=O)[C@H](O)[C@@H]1OP(=O)([O-])OC[C@H]1O[C@@H](N2C=NC3=C(N)N=CN=C32)[C@H](OC(=O)[C@@H]([NH3+])CCCNC(N)=[NH2+])[C@@H]1O
- an N-terminal 3-sulfino-L-alanyl-[protein] (MNXM163741; metacycM:N-terminal-L-cysteine-sulfinate), C3H7NO3S*, charge 1, SMILES [*]C(=O)[C@@H]([NH3+])CS(=O)O
- an N-terminal L-arginiyl-3-sulfino-L-alanyl-[protein] (MNXM167021; metacycM:L-arginyl-3-sulfino-L-alaninyl-Peptides), C9H20N5O4S*, charge 2, SMILES [*]C(=O)[C@H](CS(=O)O)NC(=O)[C@@H]([NH3+])CCCNC(N)=[NH2+]
- a tRNAArg (MNXM90751; metacycM:ARG-tRNAs), C28H34N11O21P3*, charge -3, SMILES [*]OP(=O)([O-])OC[C@H]1O[C@@H](N2C=CC(N)=NC2=O)[C@H](O)[C@@H]1OP(=O)([O-])OC[C@H]1O[C@@H](N2C=CC(N)=NC2=O)[C@H](O)[C@@H]1OP(=O)([O-])OC[C@H]1O[C@@H](N2C=NC3=C(N)N=CN=C32)[C@H](O)[C@@H]1O

The same reaction in each source database:
- MetaCyc: an L-arginyl-[tRNAArg] + an N-terminal 3-sulfino-L-alanyl-[protein] => a tRNAArg + an N-terminal L-arginiyl-3-sulfino-L-alanyl-[protein] + H+
- ModelSEED: Charged-ARG-tRNAs + N-terminal-L-cysteine-sulfinate = H+ + ARG-tRNAs + L-arginyl-3-sulfino-L-alaninyl-Peptides

Names: arginyltransferase
EC numbers: 2.3.2.8 (arginyltransferase)
Source identifiers: MetaCyc RXN-17890, ModelSEED rxn43081
MetaNetX MNXR121241
